Amino sugar and nucleotide sugar metabolism in Clostridium ljungdahlii DSM 13528
Subsystem of iHN637, a genome-scale metabolic model of Clostridium ljungdahlii DSM 13528. It holds 6 reactions and 6 genes.

1. Glucosamine-1-phosphate N-acetyltransferase (G1PACT), EC 2.3.1.4, 2.3.1.157
   Acetyl-CoA + D-Glucosamine 1-phosphate → N-Acetyl-D-glucosamine 1-phosphate + CoA + H+  (cytosol)
   Genes: glmU [CLJU_RS20585]

2. UDP-N-acetylglucosamine diphosphorylase (UAGDP), EC 2.7.7.23
   N-Acetyl-D-glucosamine 1-phosphate + H+ + UTP → Diphosphate + UDP-N-acetyl-D-glucosamine  (cytosol)
   Genes: glmU [CLJU_RS20585]

3. UDP-N-acetylglucosamine 2-epimerase (UAG2E), EC 5.1.3.14
   UDP-N-acetyl-D-glucosamine ⇌ UDP-N-acetyl-D-mannosamine  (cytosol)
   Genes: CLJU_RS01150 or CLJU_RS16795

4. UDP-N-acetyl-D-glucosamine 2-epimerase (Hydrolysis) (UAG2EMA), EC 5.1.3.7, 5.1.3.14, 3.2.1.183
   H2O + UDP-N-acetyl-D-glucosamine ⇌ N-Acetyl-D-mannosamine + H+ + UDP  (cytosol)
   Genes: CLJU_RS01150 or CLJU_RS16795

5. UTP-glucose-1-phosphate uridylyltransferase (irreversible) (GALUi), EC 2.7.7.9, 2.7.7.64
   D-Glucose 1-phosphate + H+ + UTP ⇌ Diphosphate + UDPglucose  (cytosol)
   Genes: CLJU_RS16855 or CLJU_RS02205

6. UDPglucose 6-dehydrogenase (UDPGD), EC 1.1.1.22
   H2O + 2 NAD+ + UDPglucose → 3 H+ + 2 NADH + UDP-D-glucuronate  (cytosol)
   Genes: CLJU_RS16810

Genes: glmU, CLJU_RS16855, CLJU_RS02205, CLJU_RS01150, CLJU_RS16795, CLJU_RS16810